Organism: Homo sapiens
Source: PhosphoSitePlus regulatory sites

Modified sites with a known effect (2):
- S1565 phosphorylation: LSPFRRHsWGPGKNA | function: molecular association, regulation; activity, inhibited; phosphorylation | protein binding: 14-3-3 beta (induced); 14-3-3 sigma (induced); 14-3-3 gamma (induced) | note: regulates phosphorylation at T2467 | PMID 15229649; 15324660; 36402225
- T2467 phosphorylation: SLPRRAEtFGGFDSH | function: molecular association, regulation | protein binding: 14-3-3 sigma (induced) | PMID 36402225

Protein: AKAP13 (A-kinase anchoring protein 13)
Protein type: Adaptor/scaffold; GEF; GEF, Rac/Rho; Nuclear export; Nuclear receptor co-regulator; Oncoprotein
UniProt: Q12802
